Ligand: GTPγS
Type: synthetic organic

Targets:
1. Maxi Cl- (activator, non-selective; human)
2. VRAC (activator, non-selective; human)